Pathway figure: Hcy metabolic pathway
Paper: The values of AHCY and CBS promoter methylation on the diagnosis of cerebral infarction in Chinese Han population. Xiaodong Li, et al. BMC Med Genomics. 2020;13:163. PMC7607831, F1

Caption: Hcy metabolic pathway. SAM: S-adenosylmethionine; SAH: S-adenosine homocysteine; Hcy: homocysteine; CBS: cystathionine beta synthase
